Automatic matches of the figure's words to Homo sapiens gene names (unchecked): CD36, FAS, FADS1, FADS2, MFN1
Automatic matches of the figure's words to Mus musculus gene names (unchecked): Cd36, Fas, fa, Fads1, Fads2, Mfn1

Caption: Changes of FAs metabolism in hamster liver of HFD group (A) and HFD+ADT group (B). Compared with the HFD group, ADT administration significantly inhibited the overexpression of ACC1, FAS and SCD1, activated FADS1 and FADS2, thereby reducing endogenous synthesis of PA, SA and OA, and improved the desaturated metabolic pathway of EFAs. In addition, ADT upregulated the levels of FATPs, L-FABP, and CPT1α, thus increasing the uptake, binding/isolation, transport, and β-oxidation of FAs. More importantly, ADT obviously increased the expression of Mitofusin1 to promote mitochondrial fusion state and maximal β-oxidation. PA, palmitic acid; SA, stearic acid; OA, oleic acid; EFAs, essential fatty acids, including LA and ALA; MFN1, Mitofusin1.
Paper: Slow-Release H2S Donor Anethole Dithiolethione Protects Liver From Lipotoxicity by Improving Fatty Acid Metabolism. Chengcheng Zhao, et al. Front Pharmacol. 2020;11:549377. PMC7538629, F5
Pathway figure: Changes of FAs metabolism in hamster liver of HFD group (A) and HFD+ADT group (B)
